MNXR204761: reaction in the MetaNetX namespace

Reaction: 3Z,7Z,10Z-hexadecatrienoyl-CoA (MNXM1560324) + NADP(+) (MNXM5) = 2,4,7,10-hexadecatetraenoylcoa (MNXM1560618) + H(+) (MNXM1) + NADPH (MNXM738702)
Mass and charge balanced.
Compounds:
- 3Z,7Z,10Z-hexadecatrienoyl-CoA (MNXM1560324; vmhM:CE2442), C37H56N7O17P3S, charge -4, SMILES CCCCC/C=C/C/C=C/CC/C=C/CC(=O)SCCN=C([O-])CCN=C([O-])[C@@H](O)C(C)(C)COP(=O)(O)OP(=O)(O)OC[C@@H]1O[C@H](N2C=NC3=C(N)N=CN=C32)[C@@H](O)[C@H]1OP(=O)([O-])[O-]
- NADP(+) (MNXM5; chebi:58349), C21H25N7O17P3, charge -3, SMILES NC(=O)C1=CC=C[N+]([C@@H]2O[C@H](COP(=O)([O-])OP(=O)([O-])OC[C@H]3O[C@@H](N4C=NC5=C4N=CN=C5N)[C@H](OP(=O)([O-])[O-])[C@@H]3O)[C@@H](O)[C@H]2O)=C1
- 2,4,7,10-hexadecatetraenoylcoa (MNXM1560618; vmhM:hexdectecoa), C37H54N7O17P3S, charge -4, SMILES CCCCC/C=C/C/C=C/C/C=C/C=C/C(=O)SCCN=C([O-])CCN=C([O-])[C@@H](O)C(C)(C)COP(=O)(O)OP(=O)(O)OC[C@@H]1O[C@H](N2C=NC3=C(N)N=CN=C32)[C@@H](O)[C@H]1OP(=O)([O-])[O-]
- H(+) (MNXM1; mnx:PROTON), H, charge 1, SMILES [H+]
- NADPH (MNXM738702; chebi:57783), C21H26N7O17P3, charge -4, SMILES NC(=O)C1=CN([C@@H]2O[C@H](COP(=O)([O-])OP(=O)([O-])OC[C@H]3O[C@@H](N4C=NC5=C4N=CN=C5N)[C@H](OP(=O)([O-])[O-])[C@@H]3O)[C@@H](O)[C@H]2O)C=CC1

The same reaction in each source database:
- VMH FAOXC164C163x: h + Nicotinamide adenine dinucleotide phosphate - reduced + 2,4,7,10-hexadecatetraenoylcoa => Nicotinamide adenine dinucleotide phosphate + 3,7,10-hexadecatrienoylcoa
- VMH FAOXC164GC163m: h + Nicotinamide adenine dinucleotide phosphate - reduced + 2,4,7,10-hexadecatetraenoylcoa => Nicotinamide adenine dinucleotide phosphate + 3,7,10-hexadecatrienoylcoa
